MNXR119385: reaction in the MetaNetX namespace

Reaction: NAD(P) (MNXM137) + oryzalexin D (MNXM146211) = oryzalexin B (MNXM148387) + NAD(P)H (MNXM162231)
Not balanced or not checked.
Compounds:
- NAD(P) (MNXM137; metacycM:NAD-P-OR-NOP), C21H25N7O14P2*, charge -1, SMILES [*]O[C@@H]1[C@H](O)[C@@H](COP(=O)([O-])OP(=O)([O-])OC[C@H]2O[C@@H]([N+]3=CC=CC(C(N)=O)=C3)[C@H](O)[C@@H]2O)O[C@H]1N1C=NC2=C(N)N=CN=C21
- oryzalexin D (MNXM146211; chebi:78256), C20H32O2, charge 0, SMILES C=C[C@@]1(C)C=C2[C@@H](CC1)[C@]1(C)CC[C@@H](O)C(C)(C)[C@H]1C[C@@H]2O
- oryzalexin B (MNXM148387; metacycM:CPD-16613), C20H30O2, charge 0, SMILES C=C[C@@]1(C)C=C2[C@@H](CC1)[C@]1(C)CCC(=O)C(C)(C)[C@H]1C[C@@H]2O
- NAD(P)H (MNXM162231; metacycM:NADH-P-OR-NOP), C21H26N7O14P2*, charge -2, SMILES [*]O[C@@H]1[C@H](O)[C@@H](COP(=O)([O-])OP(=O)([O-])OC[C@H]2O[C@@H](N3C=CCC(C(N)=O)=C3)[C@H](O)[C@@H]2O)O[C@H]1N1C=NC2=C1N=CN=C2N
EC numbers: 1.1.1

The same reaction in each source database:
- MetaCyc RXN-15466: oryzalexin D + NAD(P)+ => oryzalexin B + NAD(P)H + H+
- ModelSEED rxn45783: NAD-P-OR-NOP + oryzalexin D = H+ + NADH-P-OR-NOP + oryzalexin B
